Protein: Sh3bp4 (SH3-domain binding protein 4)
Species: Mus musculus
Database: PhosphoSitePlus regulatory sites
Protein type: Cell cycle regulation; Vesicle
UniProt: Q921I6

Modified sites with a known effect (1):
- S245 phosphorylation: FRSKRSYsLSELSVL | function: molecular association, regulation | protein binding: 14-3-3 beta (induced) | PMID 19122209
